F2r (MGI:MGI:101802)
Organism: Mus musculus
Type: Gene Ontology causal activity model

Annotated activities:
- F2r acts causally upstream of or within thrombin-activated receptor signaling pathway [genetic interaction: PMID 18398001]
- F2r acts causally upstream of or within positive regulation of phosphatidylinositol 3-kinase/protein kinase B signal transduction [genetic interaction: PMID 18398001]
- F2r acts causally upstream of or within inflammatory response [mutant phenotype: PMID 18305483]
- F2r acts causally upstream of or within positive regulation of blood coagulation [mutant phenotype: PMID 18305483]
- F2r acts causally upstream of or within response to lipopolysaccharide [mutant phenotype: PMID 18305483]
- F2r acts causally upstream of or within homeostasis of number of cells within a tissue (occurs in lymph node; acts on population of dendritic cell) [mutant phenotype: PMID 18305483]
- F2r acts causally upstream of or within regulation of interleukin-1 beta production [mutant phenotype: PMID 18305483]